Organism: Homo sapiens

Regulation collected from pathway and interaction resources:
AR (Androgen receptor) regulates transcription of [this gene product] [HTRIdb; PMID 20610535]
FOXP3 (Forkhead box protein P3) regulates transcription of [this gene product] [HTRIdb; PMID 20554955]
Binding partners, no direction known: ADGRB2 [HPRD, SPIKE; PMID 16412436]; CIC [HPRD, SPIKE; PMID 16713569]; FANCG [HPRD, SPIKE; PMID 16189514, 16713569]; GABPA [HINT, HPRD, HuRI, IntAct, SPIKE; PMID 11884602, 11953439, 33961781, 8441384, 9016666, 9461436, 9792629, 32296183, 16713569]; IL16 [HINT, InnateDB; PMID 18097041]; LMO3 [HPRD, SPIKE; PMID 16189514, 16713569]; LMO4 [HuRI, IntAct; PMID 25416956, 32296183]; MAGEB18 [HPRD, IntAct, SPIKE; PMID 16189514, 19060904, 17145710]; RYBP [HPRD, Lit-BM-17; PMID 11953439]; TDRD7 [HINT, HPRD, IntAct, SPIKE; PMID 33961781, 16189514, 25416956, 16713569]; TRAF2 [HuRI, IntAct; PMID 21516116, 25416956, 32296183]; USO1 [HPRD, SPIKE; PMID 16189514]

Intercellular roles and location: intracellular

Target: GABPB1
Identifier: Q06547
Protein name: GA-binding protein subunit beta-1